MNXR113302: (8R,9Z,12Z)-8-hydroperoxyoctadeca-9,12-dienoate hydroxymutase [(5S,8R,9Z,12Z)-5,8-dihydroxyoctadeca-9,12-dienoate-forming]

Reaction: (8R,9Z,12Z)-8-hydroperoxyoctadeca-9,12-dienoate (MNXM1511) = (5S,8R,9Z,12Z)-5,8-dihydroxyoctadeca-9,12-dienoate (MNXM5375)
Mass and charge balanced.
Compounds:
- (8R,9Z,12Z)-8-hydroperoxyoctadeca-9,12-dienoate (MNXM1511; chebi:58659), C18H31O4, charge -1, SMILES CCCCC/C=C\C/C=C\[C@@H](CCCCCCC(=O)[O-])OO
- (5S,8R,9Z,12Z)-5,8-dihydroxyoctadeca-9,12-dienoate (MNXM5375; chebi:63217), C18H31O4, charge -1, SMILES CCCCC/C=C\C/C=C\[C@H](O)CC[C@@H](O)CCCC(=O)[O-]
EC numbers: 5.4.4.5 (9,12-octadecadienoate 8-hydroperoxide 8R-isomerase)

The same reaction in each source database:
- KEGG R09905 ((8R,9Z,12Z)-8-hydroperoxyoctadeca-9,12-dienoate hydroxymutase [(5S,8R,9Z,12Z)-5,8-dihydroxyoctadeca-9,12-dienoate-forming]): 8(R)-HPODE <=> 5S,8R-DiHODE
- MetaCyc RXN-12757 (9,12-octadecdienoate 8-hydroperoxide 8R-isomerase): (8R)-HPODE = (5S,8R,9Z,12Z)-5,8-dihydroxy-9,12-octadecadienoate
- Rhea 31579: (8R,9Z,12Z)-8-hydroperoxyoctadeca-9,12-dienoate = (5S,8R,9Z,12Z)-5,8-dihydroxyoctadeca-9,12-dienoate
- ModelSEED rxn16743 ((8R,9Z,12Z)-8-hydroperoxyoctadeca-9,12-dienoate hydroxymutase [(5S,8R,9Z,12Z)-5,8-dihydroxyoctadeca-9,12-dienoate-forming]; (8R,9Z,12Z)-8-hydroperoxy-9,12-octadecadienoate mutase ((5S,8R,9Z,12Z)-5,8-dihydroxy-9,12-octadecadienoate-forming); 5,8-LDS (bifunctional enzyme); 5,8-linoleate diol synthase (bifunctional enzyme); 8-hydroperoxide isomerase; 9,12-octadecadienoate 8-hydroperoxide 8R-isomerase; 9,12-octadecdienoate 8-hydroperoxide 8R-isomerase; PpoA; R09905): 8(R)-HPODE = 5S,8R-DiHODE
